BUD31
Organism: Homo sapiens

Complexes listed under this subunit:
- AR, BUD31 [PDB; PDB:4oh6, PDB:4okb, PDB:4oed]